Pathway: molybdopterin biosynthesis
Organism: Glaesserella parasuis serovar 5 (strain SH0165) (Haemophilus parasuis)

Class: Cofactor biosynthesis

Member: Cyclic pyranopterin monophosphate synthase, gene moaC (HAPS_0437), UniProt B8F454, EC 4.6.1.17
  (8S)-3',8-cyclo-7,8-dihydroguanosine 5'-triphosphate = cyclic pyranopterin phosphate + diphosphate [RHEA:49580]
  Function: Catalyzes the conversion of (8S)-3',8-cyclo-7,8-dihydroguanosine 5'-triphosphate to cyclic pyranopterin monophosphate (cPMP).
  Evidence for the pathway: by sequence model
